Pathway figure: The mechanism of natural resistance against the root-knot nematode (RKN)
Paper: Tomato Natural Resistance Genes in Controlling the Root-Knot Nematode. Ahmed H. El-Sappah, et al. Genes (Basel). 2019 Nov;10(11):925. PMC6896013, F2

Caption: The mechanism of natural resistance against the root-knot nematode (RKN). (a) In susceptible plants, where there are no Mi-genes, the nematode completes its life cycle in the root by forming giant feeding cells. (b) In the resistance case, the plant undergoes the first defense line against RKN penetration by the interaction between extracellular receptor proteins, receptor-like kinases (RLK), receptor-like protein (RLP), and nematode effectors. (c) The plant then begins the second defense line, which includes direct gene-for-gene interaction. This theory depends on direct interaction between the receptor protein of tomatoes and nematode effectors, producing Mi-proteins, which prevent the nematode from feeding. No giant cell formation is observed. (d) The other second defense line is an indirect pathway, which is referred to as the guard hypothesis. In these cases, the virulence factor of the nematode (Avr genes) interacts with tomato accessory protein.
